Protein: NEDD1 (NEDD1 gamma-tubulin ring complex targeting factor)
Species: Homo sapiens
Database: PhosphoSitePlus regulatory sites
Protein type: Cell cycle regulation
UniProt: Q8NHV4

Modified sites with a known effect (17):
- S325 phosphorylation: PTTVNKRsVNVNAAS | function: molecular association, regulation | process: cell cycle regulation | protein binding: TUBG1 (disrupted); SAS6 (induced) | note: regulation of cartwheel assembly and centriole biogenesis | PMID 33351100
- S377 phosphorylation: EKAGLPRsINTDTLS | function: intracellular localization | process: cytoskeletal reorganization | note: recruitment of NEDD1 and gamma-tubulin to the centrosome during mitosis | PMID 22818914
- T382 phosphorylation: PRSINTDtLSKETDS | function: molecular association, regulation | process: cell cycle regulation | note: important for binding of NEDD1 with gamma-tubulin | PMID 19509060
- S397 phosphorylation: GKNQDFSsFDDTGKS | function: molecular association, regulation | process: cell cycle regulation | note: important for binding of NEDD1 with gamma-tubulin | PMID 19509060
- S405 phosphorylation: FDDTGKSsLGDMFSP | function: intracellular localization | process: cell cycle regulation; chromatin organization, altered; cytoskeletal reorganization | note: microtubule nucleation at the central spindle during Anaphase; microtubule nucleation (vicinity of chromosomes) & spindle assembly, functional K-fibre formation, RANGTP aster formation | PMID 23273898; 31028180
- S411 phosphorylation: SSLGDMFsPIRDDAV | function: molecular association, regulation; intracellular localization | process: cytoskeletal reorganization | protein binding: HAUS8 (induced) | note: Microtubule amplification pathway regulation | PMID 21690413; 22595525
- S426 phosphorylation: VNKGSDEsIGKGDGF | function: molecular association, regulation | process: cell cycle regulation | note: important for binding of NEDD1 with gamma-tubulin | PMID 19509060
- S460 phosphorylation: STSVLHSsPLNVFMG | function: molecular association, regulation; intracellular localization; phosphorylation | process: cell cycle regulation | protein binding: PLK1 (induced) | PMID 21690413
- T550 phosphorylation: PPINGSStPNPKIAS | function: molecular association, regulation; phosphorylation | process: cell cycle regulation | protein binding: PLK1 (induced) | PMID 19509060; 21690413
- S557 phosphorylation: TPNPKIAsSVTAGVA | function: molecular association, regulation | process: cytoskeletal reorganization | protein binding: TUBG1 (induced) | note: regulates spindle assembly in mitosis; Negative effect on NEDD1 function | PMID 22595525
- S558 phosphorylation: PNPKIASsVTAGVAS | function: molecular association, regulation | process: cytoskeletal reorganization | protein binding: TUBG1 (induced) | note: regulates spindle assembly in mitosis; Negative effect on NEDD1 function | PMID 22595525
- T560 phosphorylation: PKIASSVtAGVASSL | process: cytoskeletal reorganization | note: Negative effect on NEDD1 function | PMID 22595525
- S565 phosphorylation: SVTAGVAsSLSEKIA | function: molecular association, regulation | process: cytoskeletal reorganization | protein binding: TUBG1 (induced) | note: Promote NEDD1 activity; regulates spindle assembly in mitosis | PMID 22595525
- S566 phosphorylation: VTAGVASsLSEKIAD | function: molecular association, regulation | process: cytoskeletal reorganization | protein binding: TUBG1 (induced) | note: Promote NEDD1 activity; regulates spindle assembly in mitosis | PMID 22595525
- S568 phosphorylation: AGVASSLsEKIADSI | function: molecular association, regulation | process: cytoskeletal reorganization | protein binding: TUBG1 (induced) | note: Promote NEDD1 activity; regulates spindle assembly in mitosis | PMID 22595525
- S574 phosphorylation: LSEKIADsIGNNRQN | function: molecular association, regulation | process: cytoskeletal reorganization | protein binding: TUBG1 (induced) | note: Promote NEDD1 activity; regulates spindle assembly in mitosis | PMID 22595525
- S637 phosphorylation: HSLLERYsVNEGLVA | function: molecular association, regulation | process: cell cycle regulation | note: important for binding of NEDD1 with gamma-tubulin | PMID 19509060
